Moore2023 - Gloeocapsopsis dulcis model  (BioModels MODEL2303050001): Benzoate degradation
Organism: Gloeocapsopsis dulcis
1 reaction.
The model assigns no subsystems; reactions are grouped by the KEGG pathway of their KEGG reaction, so a group may be only a fragment of its pathway.

1. acetaldehyde:NAD+ oxidoreductase (CoA-acetylating), EC 1.2.1.10
   NAD + CoA + Acetaldehyde ⇌ NADH + Acetyl-CoA + H+  (cytosol)
   Rhea 23291; KEGG R00228; MetaNetX MNXR95210